Organism: Bos taurus (Bovine)

Member: Acyl-coenzyme A thioesterase 9, mitochondrial, gene ACOT9, UniProt Q3SWX2, EC 3.1.2.-, 3.1.2.2
  butanoyl-CoA + H2O => butanoate + CoA + H(+) [RHEA:40111]
  propanoyl-CoA + H2O => propanoate + CoA + H(+) [RHEA:40103]
  hexadecanoyl-CoA + H2O => hexadecanoate + CoA + H(+) [RHEA:16645]
  octanoyl-CoA + H2O => octanoate + CoA + H(+) [RHEA:30143]
  decanoyl-CoA + H2O => decanoate + CoA + H(+) [RHEA:40059]
  tetradecanoyl-CoA + H2O => tetradecanoate + CoA + H(+) [RHEA:40119]
  4,8-dimethylnonanoyl-CoA + H2O => 4,8-dimethylnonanoate + CoA + H(+) [RHEA:40223]
  3-methylbutanoyl-CoA + H2O => 3-methylbutanoate + CoA + H(+) [RHEA:66984]
  2-methylpropanoyl-CoA + H2O => 2-methylpropanoate + CoA + H(+) [RHEA:40799]
  Regulation: Strongly inhibited by NADH and CoA.
  Location: Mitochondrion. Mitochondrion matrix. Mitochondrion inner membrane
  Function: Mitochondrial acyl-CoA thioesterase. Catalyzes the hydrolysis of acyl-CoAs into free fatty acids and coenzyme A (CoA), regulating their respective intracellular levels. Regulates both mitochondrial lipid and amino acid metabolism.
  Evidence for the pathway: by similarity
Member: Cytochrome P450 2E1, gene CYP2E1, UniProt O18963, EC 1.14.14.1, 1.14.13.n7
  an organic molecule + reduced [NADPH--hemoprotein reductase] + O2 => an alcohol + oxidized [NADPH--hemoprotein reductase] + H2O + H(+) [RHEA:17149]
  (5Z,8Z,11Z)-eicosatrienoate + reduced [NADPH--hemoprotein reductase] + O2 => 19-hydroxy-(5Z,8Z,11Z)-eicosatrienoate + oxidized [NADPH--hemoprotein reductase] + H2O + H(+) [RHEA:50076]
  (5Z,8Z,11Z,14Z,17Z)-eicosapentaenoate + reduced [NADPH--hemoprotein reductase] + O2 => 19-hydroxy-(5Z,8Z,11Z,14Z,17Z)-eicosapentaenoate + oxidized [NADPH--hemoprotein reductase] + H2O + H(+) [RHEA:39787]
  (4Z,7Z,10Z,13Z,16Z,19Z)-docosahexaenoate + reduced [NADPH--hemoprotein reductase] + O2 => 21-hydroxy-(4Z,7Z,10Z,13Z,16Z,19Z)-docosahexaenoate + oxidized [NADPH--hemoprotein reductase] + H2O + H(+) [RHEA:50088]
  dodecanoate + reduced [NADPH--hemoprotein reductase] + O2 => 11-hydroxydodecanoate + oxidized [NADPH--hemoprotein reductase] + H2O + H(+) [RHEA:39751]
  tetradecanoate + reduced [NADPH--hemoprotein reductase] + O2 => 13-hydroxytetradecanoate + oxidized [NADPH--hemoprotein reductase] + H2O + H(+) [RHEA:50096]
  4-nitrophenol + NADPH + O2 + H(+) => 4-nitrocatechol + NADP(+) + H2O [RHEA:26205]
  Cofactors: heme
  Regulation: The omega-1 hydroxylase activity is stimulated by cytochrome b5.
  Location: Endoplasmic reticulum membrane; Peripheral membrane protein. Microsome membrane; Peripheral membrane protein. Mitochondrion inner membrane; Peripheral membrane protein
  Evidence for the pathway: by similarity
Member: Fatty acid desaturase 6, gene FADS6, UniProt A2VE15, EC 1.14.19.-
  Location: Membrane; Multi-pass membrane protein
Member: 2-Hydroxyacid oxidase 2, gene HAO2, UniProt Q3ZBW2, EC 1.1.3.15
  a (2S)-2-hydroxycarboxylate + O2 => a 2-oxocarboxylate + H2O2 [RHEA:16789]
  2-hydroxyhexadecanoate + O2 => 2-oxohexadecanoate + H2O2 [RHEA:67944]
  2-hydroxyoctanoate + O2 => 2-oxooctanoate + H2O2 [RHEA:67940]
  Cofactors: FMN
  Location: Peroxisome
  Function: Oxidase that catalyzes the oxidation of medium and long chain hydroxyacids such as 2-hydroxyhexadecanoate and 2-hydroxyoctanoate, to the corresponding 2-oxoacids. Its role in the oxidation of 2-hydroxy fatty acids may contribute to the general pathway of fatty acid alpha-oxidation. Active in vitro with the artificial electron acceptor 2,6-dichlorophenolindophenol (DCIP), but O2 is believed to be the physiological electron acceptor, leading to the production of H2O2.
  Evidence for the pathway: by similarity
Member: Plasmanylethanolamine desaturase 1, gene PEDS1, UniProt A6QLM0, EC 1.14.19.77
  a 1-(1,2-saturated alkyl)-2-acyl-sn-glycero-3-phosphoethanolamine + 2 Fe(II)-[cytochrome b5] + O2 + 2 H(+) => a 1-O-(1Z-alkenyl)-2-acyl-sn-glycero-3-phosphoethanolamine + 2 Fe(III)-[cytochrome b5] + 2 H2O [RHEA:22956]
  a 1-O-hexadecyl-2-acyl-sn-glycero-3-phosphoethanolamine + 2 Fe(II)-[cytochrome b5] + O2 + 2 H(+) => a 1-O-(1Z-hexadecenyl)-2-acyl-sn-glycero-3-phosphoethanolamine + 2 Fe(III)-[cytochrome b5] + 2 H2O [RHEA:61960]
  a 1-O-octadecyl-2-acyl-sn-glycero-3-phosphoethanolamine + 2 Fe(II)-[cytochrome b5] + O2 + 2 H(+) => a 1-O-(1Z-octadecenyl)-2-acyl-sn-glycero-3-phosphoethanolamine + 2 Fe(III)-[cytochrome b5] + 2 H2O [RHEA:61964]
  a 1-O-(9Z-octadecenyl)-2-acyl-sn-glycero-3-phosphoethanolamine + 2 Fe(II)-[cytochrome b5] + O2 + 2 H(+) => a 1-O-(1Z,9Z-octadecadienyl)-2-acyl-sn-glycero-3-phosphoethanolamine + 2 Fe(III)-[cytochrome b5] + 2 H2O [RHEA:61968]
  Location: Endoplasmic reticulum membrane; Multi-pass membrane protein
  Evidence for the pathway: by similarity
Member: Phytanoyl-CoA dioxygenase, peroxisomal, gene PHYH, UniProt O18778, EC 1.14.11.18
  phytanoyl-CoA + 2-oxoglutarate + O2 => 2-hydroxyphytanoyl-CoA + succinate + CO2 [RHEA:16065]
  3-methylhexadecanoyl-CoA + 2-oxoglutarate + O2 => 2-hydroxy-3-methylhexadecanoyl-CoA + succinate + CO2 [RHEA:44000]
  hexadecanoyl-CoA + 2-oxoglutarate + O2 => 2-hydroxyhexadecanoyl-CoA + succinate + CO2 [RHEA:54596]
  octanoyl-CoA + 2-oxoglutarate + O2 => 2-hydroxyoctanoyl-CoA + succinate + CO2 [RHEA:54600]
  decanoyl-CoA + 2-oxoglutarate + O2 => 2-hydroxydecanoyl-CoA + succinate + CO2 [RHEA:54604]
  3-methylbutanoyl-CoA + 2-oxoglutarate + O2 => 2-hydroxy-3-methylbutanoyl-CoA + succinate + CO2 [RHEA:54612]
  heptadecanoyl-CoA + 2-oxoglutarate + O2 => 2-hydroxyheptadecanoyl-CoA + succinate + CO2 [RHEA:54616]
  eicosanoyl-CoA + 2-oxoglutarate + O2 => 2-hydroxyeicosanoyl-CoA + succinate + CO2 [RHEA:54620]
  octadecanoyl-CoA + 2-oxoglutarate + O2 => 2-hydroxyoctadecanoyl-CoA + succinate + CO2 [RHEA:54624]
  dodecanoyl-CoA + 2-oxoglutarate + O2 => 2-hydroxydodecanoyl-CoA + succinate + CO2 [RHEA:54628]
  tetradecanoyl-CoA + 2-oxoglutarate + O2 => 2-hydroxytetradecanoyl-CoA + succinate + CO2 [RHEA:54632]
  hexanoyl-CoA + 2-oxoglutarate + O2 => 2-hydroxyhexanoyl-CoA + succinate + CO2 [RHEA:55172]
  butanoyl-CoA + 2-oxoglutarate + O2 => 2-hydroxybutanoyl-CoA + succinate + CO2 [RHEA:55176]
  3-methylnonanoyl-CoA + 2-oxoglutarate + O2 => 2-hydroxy-3-methylnonanoyl-CoA + succinate + CO2 [RHEA:55180]
  3-methylundecanoyl-CoA + 2-oxoglutarate + O2 => 2-hydroxy-3-methylundecanoyl-CoA + succinate + CO2 [RHEA:55184]
  3-methyldodecanoyl-CoA + 2-oxoglutarate + O2 => 2-hydroxy-3-methyldodecanoyl-CoA + succinate + CO2 [RHEA:55192]
  Cofactors: Fe cation, L-ascorbate, ATP, Mg(2+)
  Location: Peroxisome
  Function: Catalyzes the 2-hydroxylation of not only racemic phytanoyl-CoA and the isomers of 3-methylhexadecanoyl-CoA, but also a variety of other mono- branched 3-methylacyl-CoA esters (with a chain length of at least seven carbon atoms) and straight-chain acyl-CoA esters (with a chain length longer than four carbon atoms) (By similarity). Does not hydroxylate long and very long straight chain acyl-CoAs or 2-methyl-and 4-methyl-branched acyl-CoAs (By similarity).
Member: N-fatty-acyl-amino acid synthase/hydrolase PM20D1, gene PM20D1, UniProt Q2T9M7, EC 3.5.1.114, 3.5.1.14
  an N-acyl-L-amino acid + H2O <=> an L-alpha-amino acid + a carboxylate [RHEA:15565]
  an N-acyl-aromatic L-alpha-amino acid + H2O <=> an aromatic L-alpha-amino acid + a carboxylate [RHEA:54184]
  N-(5Z,8Z,11Z,14Z)-eicosatetraenoyl-glycine + H2O <=> (5Z,8Z,11Z,14Z)-eicosatetraenoate + glycine [RHEA:64108]
  N-hexadecanoyl-L-phenylalanine + H2O => hexadecanoate + L-phenylalanine [RHEA:64124]
  N-octadecanoyl-L-phenylalanine + H2O => octadecanoate + L-phenylalanine [RHEA:64128]
  N-(4Z,7Z,10Z,13Z,16Z,19Z-docosahexaenoyl)-L-phenylalanine + H2O => (4Z,7Z,10Z,13Z,16Z,19Z)-docosahexaenoate + L-phenylalanine [RHEA:64132]
  N-(9Z-octadecenoyl)-L-asparagine + H2O => L-asparagine + (9Z)-octadecenoate [RHEA:64136]
  N-(9Z-octadecenoyl)glycine + H2O => (9Z)-octadecenoate + glycine [RHEA:51316]
  N-(9Z-octadecenoyl)-L-lysine + H2O => L-lysine + (9Z)-octadecenoate [RHEA:64192]
  N-(9Z-octadecenoyl)-L-methionine + H2O => (9Z)-octadecenoate + L-methionine [RHEA:64144]
  N-(9Z-octadecenoyl)-L-serine + H2O => L-serine + (9Z)-octadecenoate [RHEA:51352]
  N-(9Z-octadecenoyl)-L-tryptophan + H2O => L-tryptophan + (9Z)-octadecenoate [RHEA:64176]
  N-(9Z-octadecenoyl)-L-tyrosine + H2O => L-tyrosine + (9Z)-octadecenoate [RHEA:64184]
  N-(9Z-octadecenoyl)-L-glutamine + H2O => L-glutamine + (9Z)-octadecenoate [RHEA:51356]
  N-(5Z,8Z,11Z,14Z-eicosatetraenoyl)-L-serine + H2O <=> (5Z,8Z,11Z,14Z)-eicosatetraenoate + L-serine [RHEA:64116]
  (5Z,8Z,11Z,14Z)-eicosatetraenoate + L-phenylalanine <=> N-(5Z,8Z,11Z,14Z-eicosatetraenoyl)-L-phenylalanine + H2O [RHEA:51312]
  N-(9Z-octadecenoyl)-L-leucine + H2O <=> L-leucine + (9Z)-octadecenoate [RHEA:51360]
  L-phenylalanine + (9Z)-octadecenoate <=> N-(9Z-octadecenoyl)-L-phenylalanine + H2O [RHEA:51300]
  Cofactors: Zn(2+)
  Regulation: Lipoproteins are powerful coactivators of PM20D1 activity in vitro and NAA biosynthesis in vivo.
  Location: Secreted
  Evidence for the pathway: by similarity

Pathway: fatty acid metabolism (lipid metabolism) in Bos taurus (Bovine).
